Carbohydrate Metabolism in Lactococcus lactis subsp. cremoris MG1363
Subsystem of iNF517, a genome-scale metabolic model of Lactococcus lactis subsp. cremoris MG1363. It holds 3 reactions and 3 genes.

reaction | equation | compartment | EC | gene rule | PMID
2-dehydro-3-deoxy-phosphogluconate aldolase | 2-Dehydro-3-deoxy-D-gluconate 6-phosphate => Glyceraldehyde 3-phosphate + Pyruvate | cytosol | 4.1.2.14, 4.1.2.55 | LLMG_RS04420 | -
D-mannonate hydrolyase | D-Mannonate => 2-Dehydro-3-deoxy-D-gluconate + H2O | cytosol | 4.2.1.8 | LLMG_RS04395 | -
DTDP 4 dehydrorhamnose reductase | DTDP 6 deoxy L mannose + Nicotinamide adenine dinucleotide phosphate <=> DTDP-4-dehydro-6-deoxy-L-mannose + H+ + Nicotinamide adenine dinucleotide phosphate - reduced | cytosol | - | LLMG_RS01110 | -